A KEGG ortholog group

## Functional classification
  KEGG Orthology (KO) > Brite Hierarchies > Protein families: genetic information processing > Chaperones and folding catalysts
  KEGG Orthology (KO) > Brite Hierarchies > Protein families: genetic information processing > Membrane trafficking
  Enzymes > 5. Isomerases > 5.3  Intramolecular oxidoreductases > 5.3.4  Transposing S-S bonds > 5.3.4.1  this ortholog
  Chaperones and folding catalysts > Protein folding catalysts > Protein disulfide isomerase
  Membrane trafficking > Endoplasmic reticulum (ER) - Golgi transport > Forward pathways > PDI family proteins

Name of this ortholog: protein disulfide-isomerase
KEGG ortholog K09585
Symbol: TMX3, TXNDC10
EC: 5.3.4.1

## Genes in model organisms
  Homo sapiens (human): TMX3
  Mus musculus (house mouse): Tmx3
  Drosophila melanogaster (fruit fly): Tmx3
  Caenorhabditis elegans (nematode): ZK973.11
  Rattus norvegicus (rat): Tmx3
  Danio rerio (zebrafish): tmx3b, tmx3a

## Cross-references
  GO: 0003756
  TC: 8.A.88.2.3 8.A.88.2.6

## References
  Haugstetter J et al. Identification and characterization of a novel thioredoxin-related transmembrane protein of the endoplasmic reticulum. J Biol Chem 280:8371-80 (2005) doi:10.1074/jbc.M413924200
